MNXR201217: reaction in the MetaNetX namespace

Reaction: N-(4-aminobutyl)-3-aminopropanal (MNXM162714) + acrolein (MNXM2345) = spermine dialdehyde (MNXM82536)
Mass and charge balanced.
Compounds:
- N-(4-aminobutyl)-3-aminopropanal (MNXM162714; chebi:183796), C7H18N2O, charge 2, SMILES [NH3+]CCCC[NH2+]CCC=O
- acrolein (MNXM2345; chebi:15368), C3H4O, charge 0, SMILES C=CC=O
- spermine dialdehyde (MNXM82536; chebi:180902), C10H22N2O2, charge 2, SMILES O=CCC[NH2+]CCCC[NH2+]CCC=O

The same reaction in each source database:
- Rhea 69156: spermine dialdehyde = N-(4-aminobutyl)-3-aminopropanal + acrolein
